Caption: Cori-mediated Nrf2 defense protects APAP-induced acute liver failure via induction of AMPK/GSK3β pathway
Paper: Corilagin alleviates acetaminophen-induced hepatotoxicity via enhancing the AMPK/GSK3β-Nrf2 signaling pathway. Hongming Lv, et al. Cell Commun Signal. 2019;17:2. PMC6327405, F11
Pathway figure: Cori-mediated Nrf2 defense protects APAP-induced acute liver failure via induction of AMPK/GSK3B pathway
